A pathway in Rattus norvegicus.

Interactions (the order is not curated; it follows the arrows of the diagram):
1. Substrate -> substrate-glucuronide (promoted by UGT)
2. D-Glucose -> Glucose 6-phosphate
3. Glucose 6-phosphate <-> Glucose 1-phosphate (promoted by NP_001102242.1 (Pgm3):PGM5:Pgm2:Pgm1 complex)
4. Glucose 1-phosphate -> Uridine diphosphate glucose (promoted by Ugp2)
5. Uridine diphosphate glucose -> Uridine diphosphate glucuronic acid (promoted by Ugdh; PMID 19244115)
6. Uridine diphosphate glucuronic acid -> Uridine 5'-diphosphate
7. NAD:Water complex -> 2H+:NADH complex
8. Adenosine triphosphate -> Adenosine 3',5'-diphosphate (promoted by HK1)
9. Uridine triphosphate -> Phosphate

Also drawn, without a connecting line: UGT2B17:Ugt1a5:UGT1A8:Ugt2a3:Ugt1a6 (Ugt1a6a):Ugt2b36 (Ugt2b35):Ugt2b17:Ugt2b34:UGT1A10:Ugt1a3:Ugt2a1:Ugt1a1:UGT1A9:UGT2B28:UGT2A2:LOC286989 (Ugt2b7):UGT2B11:Ugt1a2:UGT1A7 complex

Genes and proteins (20): Ugp2, Pgm3, Pgm5, Pgm2, Hk1, Ugdh, Pgm1, Ugt2b1, Ugt1a5, Ugt1a8, Ugt2a3, Ugt1a6a, Ugt2b35, Ugt2b34, Ugt1a3, Ugt2a1, Ugt1a1, Ugt1a9, Ugt2b7, Ugt1a2

Metabolites: Adenosine 3',5'-diphosphate, 2H+, Glucose 6-phosphate, Substrate, Uridine 5'-diphosphate, substrate-glucuronide, NAD, Water, Adenosine triphosphate, NADH, Uridine diphosphate glucose, Phosphate, Glucose 1-phosphate, Uridine diphosphate glucuronic acid, Uridine triphosphate, D-Glucose

This is the pathway: Glucuronidation
Organism: Rattus norvegicus. WikiPathways WP1276.
This pathway was inferred from Homo sapiens pathway WP698(r30281)] with a 59% conversion rate.
Classified as: glucuronidation conjugation pathway

Metabolism of xenobiotic compounds consists of phase I and a phase II biotransformation reactions, being compound modification and conjugation reactions respectively. In phase I biotransformation, the compound is modificated via oxidation, reduction, hydrolysis, or other minor reactions, to reveal a reactive group to which a conjugation molecule can react to. In phase II, a small conjugation molecule reacts with the phase I modified molecule, producing a much more water-soluble molecule that can be excreted more easily.
Glucuronidation is a phase II biotransformation reaction in which glucuronide acts as a conjugation molecule and binds to a substrate via the catalysis of glucuronosyltransferases. First, in a series of reactions the cosubstrate uridine diphosphate glucuronic acid (UDPGA) is formed. The glucuronosyltransferases (UGTs) then catalyze the transfer of glucuronic acid from UDPGA to a substrate resulting in a glucuronidated substrate and leaving uridine 5'-diphosphate. UGTs are a very broad and divers group of enzymes and count as the most significant  group of conjugation enzymes in xenobiotic metabolism, qualitatively because glucuronic acid can be coupled to a large diversity of functional groups and quantitatively because of the large and divers number of substrates that are formed.

Diagram labels: Uridine diphosphate glucuronic acid synthesis (co-substrate)
References:
- Testa B et al. (2008) The biochemistry of drug metabolism--an introduction: part 4. reactions of conjugation and their enzymes. Chem Biodivers. PMID 19035562
- Wei Q et al. (2009) Androgen-stimulated UDP-glucose dehydrogenase expression limits prostate androgen availability without impacting hyaluronan levels. Cancer Res. PMID 19244115